Organism: Helicobacter pylori (strain ATCC 700392 / 26695) (Campylobacter pylori)

Sub-pathway: UDP from UMP (UMPK route)
Step 1 of 1: Uridylate kinase, gene pyrH (HP_0777), UniProt P56106, EC 2.7.4.22
  UMP + ATP = UDP + ADP [RHEA:24400]
  Regulation: Inhibited by UTP.
  Location: Cytoplasm
  Function: Catalyzes the reversible phosphorylation of UMP to UDP.
  Evidence for the pathway: by sequence model

Sub-pathway: CTP from UDP
Step 2 of 2: CTP synthase, gene pyrG (HP_0349), UniProt O25116, EC 6.3.4.2
  UTP + L-glutamine + ATP + H2O = CTP + L-glutamate + ADP + phosphate + 2 H(+) [RHEA:26426]
  L-glutamine + H2O = L-glutamate + NH4(+) [RHEA:15889]
  UTP + NH4(+) + ATP = CTP + ADP + phosphate + 2 H(+) [RHEA:16597]
  Regulation: Allosterically activated by GTP, when glutamine is the substrate; GTP has no effect on the reaction when ammonia is the substrate. The allosteric effector GTP functions by stabilizing the protein conformation that binds the tetrahedral intermediate(s) formed during glutamine hydrolysis. Inhibited by the product CTP, via allosteric rather than competitive inhibition.
  Evidence for the pathway: by sequence model

Pathway: CTP biosynthesis via de novo pathway (pyrimidine metabolism) in Helicobacter pylori (strain ATCC 700392 / 26695) (Campylobacter pylori).
